Etodolac
Canis lupus familiaris, Comparative Toxicogenomics Database, MeSH D017308

Etodolac results in decreased expression of mRNA:
- PTGS2 (PMID 15198222)
